References for The 4-5 TMS Putative Chaperone (4-5PC) Family (TC 9.B.29)

Drew, D., D. Sjöstrand, J. Nilsson, T. Urbig, C.N. Chin, J.W. de Gier, and G. von Heijne. (2002). Rapid topology mapping of Escherichia coli inner-membrane proteins by prediction and PhoA/GFP fusion analysis. Proc. Natl. Acad. Sci. USA 99: 2690-2695.
Heidtman, M., C.Z. Chen, R.N. Collins, and C. Barlowe. (2005). Yos1p is a novel subunit of the Yip1p-Yif1p complex and is required for transport between the endoplasmic reticulum and the Golgi complex. Mol. Biol. Cell 16: 1673-1683.
Krone, L., L. Faass, M. Hauke, C. Josenhans, and T. Geiger. (2023). Chitinase A, a tightly regulated virulence factor of Salmonella enterica serovar Typhimurium, is actively secreted by a Type 10 Secretion System. PLoS Pathog 19: e1011306.
Yamada, Y., E.B. Tikhonova, and H.I. Zgurskaya. (2012). YknWXYZ is an unusual four-component transporter with a role in protection against sporulation-delaying-protein-induced killing of Bacillus subtilis. J. Bacteriol. 194: 4386-4394.